Organism: Homo sapiens

Receptors in cell-cell communication lists:
1. CYSLTR1 (Cysteinyl leukotriene receptor 1): listed by OmniPath ligrecextra; PMID 33753496
2. CYSLTR2 (Cysteinyl leukotriene receptor 2): listed by OmniPath ligrecextra; PMID 33753496

Ligand: DPEP1
Protein name: Dipeptidase 1